ERP1 (SGD:S000002129)
GO-CAM causal activity model. Organism: Saccharomyces cerevisiae S288C.

Annotated activities:
- ERP1 has no recorded molecular function [no data found: GO_REF:0000015]
- ERP1 acts in endoplasmic reticulum to Golgi vesicle-mediated transport [physical interaction: PMID 11157978]
- ERP1 acts in protein retention in ER lumen (input KAR2) [mutant phenotype: PMID 10359606]
- ERP1 acts in endoplasmic reticulum to Golgi vesicle-mediated transport (input GAS1) [mutant phenotype: PMID 10359606]
Other statements:
- ERP1 (located in COPII-coated ER to Golgi transport vesicle) [direct assay: PMID 11157978]
- ERP1 (located in mitochondrion) [high throughput direct assay: PMID 14576278]